Pathway: IMP biosynthesis via de novo pathway
Organism: Erythrobacter litoralis (strain HTCC2594)

Class: Purine metabolism

Sub-pathway: 5-amino-1-(5-phospho-D-ribosyl)imidazole-4-carboxamide from 5-amino-1-(5-phospho-D-ribosyl)imidazole-4-carboxylate
Step 1 of 2: Phosphoribosylaminoimidazole-succinocarboxamide synthase, gene purC (ELI_02460), UniProt Q2NCK7, EC 6.3.2.6
  5-amino-1-(5-phospho-D-ribosyl)imidazole-4-carboxylate + L-aspartate + ATP = (2S)-2-[5-amino-1-(5-phospho-beta-D-ribosyl)imidazole-4-carboxamido]succinate + ADP + phosphate + 2 H(+) [RHEA:22628]
  Evidence for the pathway: by sequence model

Sub-pathway: N(2)-formyl-N(1)-(5-phospho-D-ribosyl)glycinamide from N(1)-(5-phospho-D-ribosyl)glycinamide (formate route)
Step 1 of 1: Formate-dependent phosphoribosylglycinamide formyltransferase, gene purT (ELI_09480), UniProt Q2N8K3, EC 6.3.1.21
  N(1)-(5-phospho-beta-D-ribosyl)glycinamide + formate + ATP => N(2)-formyl-N(1)-(5-phospho-beta-D-ribosyl)glycinamide + ADP + phosphate + H(+) [RHEA:24829]
  Evidence for the pathway: by sequence model

Sub-pathway: 5-amino-1-(5-phospho-D-ribosyl)imidazole from N(2)-formyl-N(1)-(5-phospho-D-ribosyl)glycinamide
Step 1 of 2: Phosphoribosylformylglycinamidine synthase subunit PurL, gene purL (ELI_05555), UniProt Q2NAT8, EC 6.3.5.3
  N(2)-formyl-N(1)-(5-phospho-beta-D-ribosyl)glycinamide + L-glutamine + ATP + H2O = 2-formamido-N(1)-(5-O-phospho-beta-D-ribosyl)acetamidine + L-glutamate + ADP + phosphate + H(+) [RHEA:17129]
  Location: Cytoplasm
  Function: Part of the phosphoribosylformylglycinamidine synthase complex involved in the purines biosynthetic pathway. Catalyzes the ATP-dependent conversion of formylglycinamide ribonucleotide (FGAR) and glutamine to yield formylglycinamidine ribonucleotide (FGAM) and glutamate. The FGAM synthase complex is composed of three subunits. PurQ produces an ammonia molecule by converting glutamine to glutamate. PurL transfers the ammonia molecule to FGAR to form FGAM in an ATP-dependent manner. PurS interacts with PurQ and PurL and is thought to assist in the transfer of the ammonia molecule from PurQ to PurL.
  Evidence for the pathway: by sequence model
Step 2 of 2: Phosphoribosylformylglycinamidine cyclo-ligase, gene purM (ELI_08850), UniProt Q2N8X9, EC 6.3.3.1
  2-formamido-N(1)-(5-O-phospho-beta-D-ribosyl)acetamidine + ATP = 5-amino-1-(5-phospho-beta-D-ribosyl)imidazole + ADP + phosphate + H(+) [RHEA:23032]
  Location: Cytoplasm
  Evidence for the pathway: by sequence model
